Corynebacterium tuberculostearicum strain DSM 44922 (BioModels MODEL2407310001): Reactions with no subsystem (part 4 of 4)
Organism: Corynebacterium tuberculostearicum
604 reactions and 250 genes.

- ADP + Adenosine 5'-(3-{5-[(2S)-5-carbamoyl-2-hydroxy-3,4-dihydropyridin-1-yl]-5-deoxy-?-D-ribofuranosyl} dihydrogen diphosphate) → AMP + H+ + Nicotinamide adenine dinucleotide - reduced + Phosphate in the cytosol. NADHX dehydratase (EC 4.2.1.136), encoded by WP_179387135.1.
- cytidine1402 in 16S rRNA + S-Adenosyl-L-methionine → N4-methylcytidine1402 in 16S rRNA + S-Adenosyl-L-homocysteine + H+ in the cytosol. 16S rRNA (cytosine(1402)-N(4))-methyltransferase (EC 2.1.1.199), encoded by WP_049377658.1.
- roseoflavin + ATP → roseoflavin 5'-phosphate + ADP + H+ in the cytosol. bifunctional riboflavin kinase/FAD synthetase (EC 2.7.1.26), encoded by WP_179386630.1.
- roseoflavin 5'-phosphate + ATP + H+ → roseoflavin adenine dinucleotide + Diphosphate in the cytosol. bifunctional riboflavin kinase/FAD synthetase (EC 2.7.7.2), encoded by WP_179386630.1.
- Decaprenylphosphoryl-beta-D-arabinofuranose + Nicotinamide adenine dinucleotide ⇌ trans,octacis-decaprenylphospho-β-D-erythro-pentofuranosid-2-ulose + Nicotinamide adenine dinucleotide - reduced + H+ in the cytosol. decaprenylphospho-beta-D-erythro-pentofuranosid- 2-ulose 2-reductase (EC 1.1.1.333), encoded by WP_150850296.1.
- 3-oxoacyl-[acp] + Nicotinamide adenine dinucleotide phosphate - reduced + H+ → (3R)-3-Hydroxyacyl-[acyl-carrier protein] + Nicotinamide adenine dinucleotide phosphate in the cytosol. 3-oxoacyl-ACP reductase (EC 1.1.1.100), encoded by I6I74_RS02620 [WP_179386884_1].
- 2-O-(6-O-acyl-α-D-mannosyl)-1-phosphatidyl-1D-myo-inositol → O-Succinylbenzoate + H2O in the cytosol. O-SUCCINYLBENZOATE-COA-SYN-RXN (EC 4.2.1.113), encoded by WP_179387351.1.
- 2-Aminoacrylate → 2-iminopropanoate in the cytosol. RXN-15124, spontaneous (no gene).
- 2-iminopropanoate + H2O → Pyruvate + Ammonium in the cytosol. RXN-15127 (EC 3.5.99.10), spontaneous (no gene).
- DNA combined with exogenous DNA to form a recombinational junction + H2O → resolution of recombinational junction formation of two intact strands in the cytosol. Holliday junction resolvase (EC 3.1.21.10), encoded by WP_005324945.1 and I6I74_RS00130 [WP_040425252_1].
- [prolipoprotein]-L-cysteine + phosphatidylglycerol → [prolipoprotein]-S-1,2-diacyl-sn-glyceryl-L-cysteine + Glycerol 3-phosphate + H+ in the cytosol. prolipoprotein diacylglyceryl transferase (EC 2.5.1.145), encoded by WP_179386684.1.
- Glycerol 3-phosphate + Ubiquinone-8 → Dihydroxyacetone phosphate + Ubiquinol-8 in the cytosol. Glycerol-3-phosphate dehydrogenase (ubiquinone-8), encoded by WP_179387100.1.
- acyl phosphate + H2O ⇌ Phosphate + carboxylate in the cytosol. acylphosphatase (EC 3.6.1.7), encoded by WP_034668477.1.
- acyl phosphate + Phosphate → D-Glucose 1-phosphate in the cytosol. glycogen/starch/alpha-glucan phosphorylase (EC 2.4.1.1), encoded by WP_179386679.1.
- (6S)-5-formyltetrahydrofolate + ATP → 5,10-methenyltetrahydrofolate + ADP + Phosphate in the cytosol. 5-formyltetrahydrofolate cyclo-ligase (EC 6.3.3.2), encoded by WP_005329136.1.
- double-stranded oligonucleotide + H2O → nucleoside 5'-monophosphate in the cytosol. bifunctional oligoribonuclease (EC 3.1.13.3), encoded by WP_179386905.1 and WP_005325169.1.
- Plastoquinone + Nicotinamide adenine dinucleotide phosphate - reduced + H+ ⇌ Plastoquinol + Nicotinamide adenine dinucleotide phosphate in the cytosol. NAD(P)H-quinone dehydrogenase (EC 1.6.5.2), encoded by WP_179387440.1.
- [glutamine-synthetase]-L-tyrosine + ATP ⇌ Plastoquinol + Diphosphate in the cytosol. bifunctional [glutamine synthetase] adenylyltransferase/[glutamine synthetase]-adenylyl-L-tyrosine phosphorylase (EC 2.7.7.42), encoded by I6I74_RS01680 [WP_179386757_1].
- H+ + Nicotinamide adenine dinucleotide phosphate - reduced + (2S,4S)-4-Hydroxy-2,3,4,5-tetrahydrodipicolinate → H2O + Nicotinamide adenine dinucleotide phosphate + 2,3,4,5-Tetrahydrodipicolinate in the cytosol. 4-hydroxy-tetrahydrodipicolinate reductase (EC 1.17.1.8, 1.3.1.26), encoded by WP_005325148.1.
- adenine1518/adenine1519 in 16S rRNA + S-Adenosyl-L-methionine → N6-dimethyladenine1518/N6-dimethyladenine1519in 16S rRNA + S-Adenosyl-L-homocysteine + H+ in the cytosol. 16S rRNA (adenine(1518)-N(6)/adenine(1519)-N(6))- dimethyltransferase (EC 2.1.1.182), encoded by WP_179386242.1.
- 1,4-alpha-D-glucan ⇌ Glycogen in the cytosol. 1,4-alpha-glucan branching protein (EC 2.4.1.18), encoded by WP_179386388.1.
- Glycogen + Phosphate → α-limit dextrin + D-Glucose 1-phosphate in the cytosol. GLYCOPHOSPHORYL-RXN (EC 2.4.1.1), encoded by WP_179386679.1.
- glucosylated glycogenin ⇌ Glycogen in the cytosol. 1,4-alpha-glucan branching protein (EC 2.4.1.18), encoded by WP_179386388.1.
- 4,5-dihydroxy-2,3-pentanedione → (2R,4S)-2-methyl-2,4-dihydroxydihydrofuran-3-one in the cytosol. 4,5-dihydroxy-2,3-pentanedione cyclization (spontaneous), spontaneous (no gene).
- H2O + (2R,4S)-2-methyl-2,4-dihydroxydihydrofuran-3-one → (2R,4S)-2-methyl-2,3,3,4-tetrahydroxytetrahydrofuran in the cytosol. (2R,4S)-2-methyl-2,3,3,4-tetrahydroxytetrahydrofuran synthesis (spontaneous), spontaneous (no gene).
- GTP → cgmp + Diphosphate in the cytosol. adenylate/guanylate cyclase domain-containing protein (EC 4.6.1.2), encoded by WP_005323092.1.
- Reduced riboflavin + Nicotinamide adenine dinucleotide phosphate ⇌ H+ + Riboflavin C17H20N4O6 + Nicotinamide adenine dinucleotide phosphate - reduced in the cytosol. Flavin reductase (EC 1.5.1.41), encoded by WP_179387503.1.
- (R)-2-halocarboxylate + H2O → (2R)-2-hydroxyfatty acid + halide anion + H+ in the cytosol. HAD family hydrolase (EC 3.8.1.11), encoded by WP_179387200.1 and WP_179387519.1.
- trans-2-enoyl-[acyl-carrier protein] + Nicotinamide adenine dinucleotide phosphate - reduced + H+ → 2,3,4-saturated fatty acyl-[acp] + Nicotinamide adenine dinucleotide phosphate in the cytosol. ENOYL-ACP-REDUCT-NADPH-RXN (EC 1.3.1.10, 1.3.1.39, 1.3.1.104), encoded by I6I74_RS02620 [WP_179386884_1].
- 3-ethylmalate + Nicotinamide adenine dinucleotide → 2-oxovalerate + CO2 + Nicotinamide adenine dinucleotide - reduced in the cytosol. 3-isopropylmalate dehydrogenase (EC 1.1.1.85), encoded by WP_179386417.1.
- Glycerophosphoserine + H2O → Glycerol 3-phosphate + H+ + L-Serine in the cytosol. Glycerophosphodiester phosphodiesterase (Glycerophosphoserine) (EC 3.1.4.46), encoded by WP_005325366.1.
- Nicotinamide adenine dinucleotide phosphate - reduced → 1,2-dihydro-β-NADP in the cytosol. RXN-16765, spontaneous (no gene).
- [protein]-L-tyrosine phosphate + H2O → [protein]-L-tyrosine + Phosphate in the cytosol. protein-tyrosine-phosphatase (EC 3.1.3.48), encoded by WP_179386387.1.
- glycerophosphodiester + H2O → alcohol + Glycerol 3-phosphate + 7 H+ in the cytosol. glycerophosphoryl diester phosphodiesterase (EC 3.1.4.46), encoded by WP_005325366.1.
- Guanosine 3'-diphosphate 5'-triphosphate + H2O → GTP + Diphosphate + H+ in the cytosol. Guanosine 3'-diphosphate 5'-triphosphate 3'-diphosphatase (EC 3.1.7.2), encoded by WP_179386576.1.
- 2,3,4-saturated 1,2-diacyl-sn-glycerol 3-phosphate + CTP + H+ → CDP-2,3,4-saturated-diacylglycerol + Diphosphate in the cytosol. phosphatidate cytidylyltransferase (EC 2.7.7.41), encoded by WP_179386650.1.
- 3-[(6'-methylsulfanyl)hexyl]malate + Nicotinamide adenine dinucleotide ⇌ 3-carboxy-9-(methylsulfanyl)-2-oxononanoate + Nicotinamide adenine dinucleotide - reduced + H+ in the cytosol. 3-isopropylmalate dehydrogenase (EC 1.1.1.85), encoded by WP_179386417.1.
- 3-carboxy-9-(methylsulfanyl)-2-oxononanoate + H+ → 9-(methylsulfanyl)-2-oxononanoate + CO2 in the cytosol. RXN-18203, spontaneous (no gene).
- 1-phosphatidyl-1D-myo-inositol(1-) + GDP-D-mannose → 2-O-(α-D-mannosyl)-1-phosphatidyl-1D-myo-inositol + GDP + H+ in the cytosol. glycosyltransferase family 4 protein (EC 2.4.1.345), encoded by WP_179386584.1.
- 2-O-(α-D-mannosyl)-1-phosphatidyl-1D-myo-inositol + acyl-CoA → 2-O-(6-O-acyl-α-D-mannosyl)-1-phosphatidyl-1D-myo-inositol + Coenzyme A in the cytosol. phosphatidylinositol mannoside acyltransferase (EC 2.3.1.265), encoded by pgsA [WP_179386585_1].
- organic hydroperoxide + Nicotinamide adenine dinucleotide - reduced + H+ → alcohol + H2O + Nicotinamide adenine dinucleotide in the cytosol. alkylhydroperoxidase domain protein (EC 1.11.1.26), encoded by WP_179386895.1 and WP_179386608.1.
- GDP-α-D-glucose + 3-Phospho-D-glycerate → 2-O-(α-D-glucopyranosyl)-3-phospho-D-glycerate + GDP + H+ in the cytosol. GDP-glucose glycosyl-3-phosphoglycerater synthase (EC 2.4.1.266), encoded by WP_179386325.1.
- 3-[(7'-methylsulfanyl)heptyl]malate + Nicotinamide adenine dinucleotide → 10-(methylsulfanyl)-2-oxodecanoate + CO2 + Nicotinamide adenine dinucleotide - reduced in the cytosol. 3-isopropylmalate dehydrogenase (EC 1.1.1.85), encoded by WP_179386417.1.
- guanosine2251 in 23S rRNA + S-Adenosyl-L-methionine → 2-O-methylguanosine2251 in 23S rRNA + S-Adenosyl-L-homocysteine + H+ in the cytosol. 23S rRNA (guanosine(2251)-2'-O)-methyltransferase (EC 2.1.1.85), encoded by WP_005325725.1.
- Glycerophosphoglycerol + H2O → Glycerol + Glycerol 3-phosphate + H+ in the cytosol. Glycerophosphodiester phosphodiesterase (Glycerophosphoglycerol) (EC 3.1.4.46), encoded by WP_005325366.1.
- ATP + Glycerol → ADP + Glycerol 3-phosphate + H+ in the cytosol. Glycerol kinase (reversible) (EC 2.7.1.30), encoded by I6I74_RS04500 [WP_179387099_1].
- 3-[(4'-methylsulfanyl)butyl]malate + Nicotinamide adenine dinucleotide ⇌ 3-carboxy-7-(methylsulfanyl)-2-oxoheptanoate + Nicotinamide adenine dinucleotide - reduced + H+ in the cytosol. 3-isopropylmalate dehydrogenase, encoded by WP_179386417.1.
- 3-carboxy-7-(methylsulfanyl)-2-oxoheptanoate → 3-carboxy-8-(methylsulfanyl)-2-oxooctanoate + CO2 in the cytosol. RXN-18207 (EC 1.1.1.85), spontaneous (no gene).
- 1D-myo-inositol 2-monophosphate + H2O → Myo-Inositol + Phosphate in the cytosol. inositol monophosphatase, encoded by WP_179386689.1 and ppgK [WP_179386597_1].
- uracil1498 in 16S rRNA + S-Adenosyl-L-methionine → 16S rRNA (uracil(1498)-N(3))-methyltransferase + S-Adenosyl-L-homocysteine + H+ in the cytosol. 16S rRNA (uracil(1498)-N(3))-methyltransferase: (EC 2.1.1.193), encoded by WP_179386830.1.
- cytidine34 in tRNA + S-Adenosyl-L-methionine → 2'-O-methylcytidine34 in tRNA + S-Adenosyl-L-homocysteine + H+ in the cytosol. tRNA (cytidine(34)-2'-O)-methyltransferase (EC 2.1.1.207), encoded by I6I74_RS07610 [WP_005322648_1].
- S-Adenosyl-L-methionine + demethylmenaquinol-7 → Menaquinol 7 C46H66O2 + S-Adenosyl-L-homocysteine + H+ in the cytosol. demethylmenaquinone methyltransferase (EC 2.1.1.163), encoded by WP_005322922.1.
- 3-[(5'-methylsulfanyl)pentyl]malate + Nicotinamide adenine dinucleotide → 8-(methylsulfanyl)-2-oxooctanoate + CO2 + Nicotinamide adenine dinucleotide - reduced in the cytosol. 3-isopropylmalate dehydrogenase (EC 1.1.1.85), encoded by WP_179386417.1.
- UDP-N-acetyl-α-D-muramoyl-L-alanyl-γ-D-glutamyl-L-lysine + D-Alanyl-D-alanine + ATP → UDP-N-acetyl-α-D-muramoyl-L-alanyl-γ-D-glutamyl-L-lysyl-D-alanyl-D-alanine + H+ + Phosphate + ADP in the cytosol. UDP-N-acetylmuramoyl-tripeptide--D-alanyl-D- alanine ligase (EC 6.3.2.10), encoded by WP_005328922.1.
- S-Adenosyl-L-methionine + GTP → (8S)-3',8-cyclo-7,8-dihydroguanosine 5'-triphosphate + L-Methionine + 5'-Deoxyadenosine in the cytosol. GTP 3',8-cyclase (EC 2.1.1.163), encoded by WP_005323394.1.
- (S)-2-halocarboxylate + H2O → (S)-2-hydroxycarboxylate + halide anion + H+ in the cytosol. HAD family hydrolase (EC 3.8.1.11), encoded by WP_179387200.1 and WP_179387519.1.
- Beta D-Galactose → D-Galactose in the cytosol. Aldose 1-epimerase (galactose) (EC 5.1.3.3), encoded by WP_005322510.1.
- [protein] with an N-terminal L-glutamate → nucleoside 5'-monophosphate + H2O in the cytosol. RXN-19146, spontaneous (no gene).
- L-Allo-threonine → Acetaldehyde + Glycine in the cytosol. L-allo-Threonine Aldolase (EC 4.1.2.-), encoded by WP_179386286.1.
- guanine527 in 16S rRNA + S-Adenosyl-L-methionine → N7-methylguanine527 in 16S rRNA + S-Adenosyl-L-homocysteine in the cytosol. 16S rRNA (guanine(527)-N(7))-methyltransferase (EC 2.1.1.170), encoded by WP_040425466.1.
- trans,octacis-decaprenyl phosphate + GDP-D-mannose → trans,octacis-decaprenylphospho-β-D-mannose + GDP in the cytosol. polyprenol monophosphomannose synthase (EC 2.4.1.-), encoded by WP_005324764.1.
- 3-[(6'-methylsulfanyl)hexyl]malate + Nicotinamide adenine dinucleotide → 9-(methylsulfanyl)-2-oxononanoate + CO2 + Nicotinamide adenine dinucleotide - reduced in the cytosol. 3-isopropylmalate dehydrogenase (EC 1.1.1.85), encoded by WP_179386417.1.
- (S)-2-halocarboxylate + H2O → (2R)-2-hydroxyfatty acid + halide anion + H+ in the cytosol. HAD family hydrolase (EC 3.8.1.2, 3.8.1.10), encoded by WP_179387519.1 and WP_005329477.1 and WP_179387200.1 and WP_005324369.1.
- H+ + O-Succinylbenzoyl-CoA → 1,4-Dihydroxy-2-naphthoyl-CoA + H2O in the cytosol. Naphthoate synthase a (EC 4.1.3.36), encoded by WP_179387350.1.
- molybdopterin adenine dinucleotide + Molybdate + H+ → MoO2-molybdopterin cofactor + AMP + H2O in the cytosol. molybdopterin molybdotransferase (EC 2.10.1.1), encoded by WP_179386373.1 and WP_005329134.1 and I6I74_RS05945 [WP_005329733_1].
- Beta D glucose 6 phosphate → 1D-myo-Inositol 3-phosphate in the cytosol. Myo-inositol-3-phosphate synthase (g6p-B) (EC 5.5.1.4), encoded by WP_005326986.1.
- 3-[(4'-methylsulfanyl)butyl]malate + Nicotinamide adenine dinucleotide → 3-carboxy-8-(methylsulfanyl)-2-oxooctanoate + CO2 + Nicotinamide adenine dinucleotide - reduced in the cytosol. 3-isopropylmalate dehydrogenase (EC 1.1.1.85), encoded by WP_179386417.1.
- 5-[(5-phospho-1-deoxyribulos-1-ylamino)methylideneamino]-1-(5-phosphoribosyl)imidazole-4-carboxamide + Ammonium → D-erythro-1-(Imidazol-4-yl)glycerol 3-phosphate + 5-Amino-1-(5-Phospho-D-ribosyl)imidazole-4-carboxamide + H2O + H+ in the cytosol. imidazole glycerol phosphate synthase, encoded by WP_179386688.1 and WP_179386691.1.
- Phenylpyruvate ⇌ enol-phenylpyruvate in the cytosol. PHENYLPYRUVATE-TAUTOMERASE-RXN (EC 5.3.2.1), spontaneous (no gene).
- 1,4-alpha-D-glucan → (1,6)-α-D-glucosyl-(1,4)-α-glucan in the cytosol. 1,4-alpha-glucan branching protein (EC 2.4.1.18), encoded by WP_179386388.1.
- 1,4-alpha-D-glucan → Starch in the cytosol. 1,4-alpha-glucan branching protein (EC 2.4.1.18), encoded by WP_179386388.1.
- 1,4-alpha-D-glucan → GlgE-glycogen in the cytosol. 1,4-alpha-glucan branching protein (EC 2.4.1.18), encoded by WP_179386388.1.
- 2-Acyl-sn-glycero-3-phosphoethanolamine (n-C14:1) + ATP + Tetradecenoate (n-C14:1) → AMP + Phosphatidylethanolamine (ditetradec-7-enoyl, n-C14:1) + Diphosphate in the cytosol. 2-acyl-glycerophospho-ethanolamine acyltransferase (n-C14:1), no gene assigned.
- Flavin adenine dinucleotide oxidized + Hexanoyl-CoA (n-C6:0CoA) ⇌ Flavin adenine dinucleotide reduced + Trans-Hex-2-enoyl-CoA in the cytosol. Acyl-CoA dehydrogenase (hexanoyl-CoA) (EC 1.3.99.3), no gene assigned.
- (R)-Hydroxyhexanoyl-CoA ⇌ H2O + Trans-Hex-2-enoyl-CoA in the cytosol. 3 hydroxyacyl Coa dehydratase   3R  3 hydroxyhexanoyl CoA, no gene assigned.
- 3 hydroxydecanoic acid + ATP + Coenzyme A → (R)-Hydroxydecanoyl-CoA + AMP + Diphosphate in the cytosol. R 3 Hydroxyacid Acyl CoA Synthetase  C100, encoded by WP_179387323.1.
- (R)-Hydroxydecanoyl-CoA + H2O → 3 hydroxydecanoic acid + Coenzyme A + H+ in the cytosol. R hydroxy acyl CoA thioesterase  C100, no gene assigned.
- 3 Hydroxy 4Z decenic acid + ATP + Coenzyme A → 3 Hydroxy 4Z decenoyl CoA + AMP + Diphosphate in the cytosol. R 3 Hydroxyacid Acyl CoA Synthetase  C101, encoded by WP_179387323.1.
- 3 Hydroxy 4Z decenoyl CoA + H2O → 3 Hydroxy 4Z decenic acid + Coenzyme A + H+ in the cytosol. R hydroxy phenyl acyl CoA thioesterase  C101, no gene assigned.
- 3 Hydroxydodecanoic acid + ATP + Coenzyme A → (R)-3-Hydroxydodecanoyl-CoA + AMP + Diphosphate in the cytosol. R 3 Hydroxyacid Acyl CoA Synthetase  C120, encoded by WP_179387323.1.
- (R)-3-Hydroxydodecanoyl-CoA + H2O → 3 Hydroxydodecanoic acid + Coenzyme A + H+ in the cytosol. R hydroxy acyl CoA thioesterase  C120, no gene assigned.
- 3 Hydroxydodecanoic 5 en acid + ATP + Coenzyme A → (R)-Hydroxydodecanoyl-5-en-CoA + AMP + Diphosphate in the cytosol. R 3 Hydroxyacid Acyl CoA Synthetase  C121, encoded by WP_179387323.1.
- (R)-Hydroxydodecanoyl-5-en-CoA + H2O → 3 Hydroxydodecanoic 5 en acid + Coenzyme A + H+ in the cytosol. R hydroxy acyl CoA thioesterase  C121, no gene assigned.
- 3 Hydroxydodecanoic 6 en acid + ATP + Coenzyme A → 3 hydroxy 6Z dodedecenyl CoA + AMP + Diphosphate in the cytosol. R 3 Hydroxyacid Acyl CoA Synthetase  C121d6, encoded by WP_179387323.1.
- 3 hydroxy 6Z dodedecenyl CoA + H2O → 3 Hydroxydodecanoic 6 en acid + Coenzyme A + H+ in the cytosol. R hydroxy acyl CoA thioesterase  C121d6, no gene assigned.
- 3 Hydroxytetradecanoic acid + ATP + Coenzyme A → (R)-3-hydroxytetradecanoyl-coa + AMP + Diphosphate in the cytosol. R 3 Hydroxyacid Acyl CoA Synthetase  C140, encoded by WP_179387323.1.
- (R)-3-hydroxytetradecanoyl-coa + H2O → 3 Hydroxytetradecanoic acid + Coenzyme A + H+ in the cytosol. R hydroxy acyl CoA thioesterase  C140, no gene assigned.
- 3 hydroxy cis myristol 7 en + ATP + Coenzyme A → (R)-3-hydroxy-cis-myristol-7-eoyl-CoA + AMP + Diphosphate in the cytosol. R 3 Hydroxyacid Acyl CoA Synthetase  C141, encoded by WP_179387323.1.
- (R)-3-hydroxy-cis-myristol-7-eoyl-CoA + H2O → 3 hydroxy cis myristol 7 en + Coenzyme A + H+ in the cytosol. R hydroxy acyl CoA thioesterase  C141, no gene assigned.
- 3 hydroxy 5Z tetradecenic acid + ATP + Coenzyme A → 3 hydroxy 5Z tetradecenyl CoA + AMP + Diphosphate in the cytosol. R 3 Hydroxyacid Acyl CoA Synthetase  C141, encoded by WP_179387323.1.
- 3 hydroxy 5Z tetradecenyl CoA + H2O → 3 hydroxy 5Z tetradecenic acid + Coenzyme A + H+ in the cytosol. R hydroxy acyl CoA thioesterase  C141, no gene assigned.
- 3 hydroxy 5Z 8Z tetradecedienic acid + ATP + Coenzyme A → 3 hydroxy 5Z 8Z tetradecedienyl CoA + AMP + Diphosphate in the cytosol. R 3 Hydroxyacid Acyl CoA Synthetase  C142, encoded by WP_179387323.1.
- 3 hydroxy 5Z 8Z tetradecedienyl CoA + H2O → 3 hydroxy 5Z 8Z tetradecedienic acid + Coenzyme A + H+ in the cytosol. R hydroxy acyl CoA thioesterase  C142, no gene assigned.
- 3 Hydroxyhexadecanoic acid + ATP + Coenzyme A → 3 Hydroxyhexadecanoyl CoA + AMP + Diphosphate in the cytosol. R 3 Hydroxyacid Acyl CoA Synthetase  C160, encoded by WP_179387323.1.
- 3 Hydroxyhexadecanoyl CoA + H2O → 3 Hydroxyhexadecanoic acid + Coenzyme A + H+ in the cytosol. R hydroxy acyl CoA thioesterase  C160, no gene assigned.
- ATP + (R)-3-Hydroxybutanoate + Coenzyme A → (R)-3-Hydroxybutyryl-CoA + AMP + Diphosphate in the cytosol. R 3 Hydroxyacid Acyl CoA Synthetase  C40, encoded by WP_179387323.1.
- (R)-3-Hydroxybutyryl-CoA ⇌ Crotonoyl-CoA + H2O in the cytosol. (3R)-3-Hydroxybutanoyl-CoA hydro-lyase (EC 4.2.1.55), no gene assigned.
- (R)-3-Hydroxybutyryl-CoA + H2O → (R)-3-Hydroxybutanoate + Coenzyme A + H+ in the cytosol. R hydroxy acyl CoA thioesterase  C40, no gene assigned.
- 3 Hydroxypentanoic acid + ATP + Coenzyme A → 3 Hydroxpypentoyl CoA + AMP + Diphosphate in the cytosol. R 3 Hydroxyacid Acyl CoA Synthetase  C50, encoded by WP_179387323.1.
- 3 Hydroxpypentoyl CoA + H2O → 3 Hydroxypentanoic acid + Coenzyme A + H+ in the cytosol. R hydroxy acyl CoA thioesterase  C50, no gene assigned.
- 3 hydroxyhexanoic acid + ATP + Coenzyme A → (R)-Hydroxyhexanoyl-CoA + AMP + Diphosphate in the cytosol. R 3 Hydroxyacid Acyl CoA Synthetase  C60, encoded by WP_179387323.1.
- (R)-Hydroxyhexanoyl-CoA + H2O → 3 hydroxyhexanoic acid + Coenzyme A + H+ in the cytosol. R hydroxy acyl CoA thioesterase  C60, no gene assigned.
- 3 hydroxyheptanoic acid + ATP + Coenzyme A → 3 Hydroxyheptanoyl CoA + AMP + Diphosphate in the cytosol. R 3 Hydroxyacid Acyl CoA Synthetase  C70, encoded by WP_179387323.1.
- 3 Hydroxyheptanoyl CoA + H2O → 3 hydroxyheptanoic acid + Coenzyme A + H+ in the cytosol. R hydroxy acyl CoA thioesterase  C70, no gene assigned.
- 3 hydroxyoctanoic acid + ATP + Coenzyme A → (R)-Hydroxyoctanoyl-CoA + AMP + Diphosphate in the cytosol. R 3 Hydroxyacid Acyl CoA Synthetase  C80, encoded by WP_179387323.1.
- (R)-Hydroxyoctanoyl-CoA + H2O → 3 hydroxyoctanoic acid + Coenzyme A + H+ in the cytosol. R hydroxy acyl CoA thioesterase  C80, no gene assigned.
- 3 hydroxynonanoic acid + ATP + Coenzyme A → 3 Hydroxynonanoyl CoA + AMP + Diphosphate in the cytosol. R 3 Hydroxyacid Acyl CoA Synthetase  C90, encoded by WP_179387323.1.
- 3 Hydroxynonanoyl CoA + H2O → 3 hydroxynonanoic acid + Coenzyme A + H+ in the cytosol. R hydroxy acyl CoA thioesterase  C90, no gene assigned.
- 3 Hydroxy 10 phenyldecanoic acid + ATP + Coenzyme A → 3 Hydroxyphenyldecanoyl CoA + AMP + Diphosphate in the cytosol. R 3 Hydroxyacid Acyl CoA Synthetase  Phenyl C100, encoded by WP_179387323.1.
- 3 Hydroxyphenyldecanoyl CoA + H2O → 3 Hydroxy 10 phenyldecanoic acid + Coenzyme A + H+ in the cytosol. R hydroxy phenyl acyl CoA thioesterase  Phenyl C100, no gene assigned.
- 3 Hydroxyphenylbutanoic acid + ATP + Coenzyme A → 3 Hydroxyphenylbutanoyl CoA + AMP + Diphosphate in the cytosol. R 3 Hydroxyacid Acyl CoA Synthetase  Phenyl C40, encoded by WP_179387323.1.
- 3 Hydroxyphenylbutanoyl CoA + H2O → 3 Hydroxyphenylbutanoic acid + Coenzyme A + H+ in the cytosol. R hydroxy phenyl acyl CoA thioesterase  Phenyl C40, no gene assigned.
- 3 Hydroxy 5 phenylpentanoic acic + ATP + Coenzyme A → 3 Hydroxyphenylpentanoyl CoA + AMP + Diphosphate in the cytosol. R 3 Hydroxyacid Acyl CoA Synthetase  Phenyl C50, encoded by WP_179387323.1.
- 3 Hydroxyphenylpentanoyl CoA + H2O → 3 Hydroxy 5 phenylpentanoic acic + Coenzyme A + H+ in the cytosol. R hydroxy phenyl acyl CoA thioesterase  Phenyl C50, no gene assigned.
- 3 Hydroxy 6 phenylhexanoic acid + ATP + Coenzyme A → 3 Hydroxyphenylhexanoyl CoA + AMP + Diphosphate in the cytosol. R 3 Hydroxyacid Acyl CoA Synthetase  Phenyl C60, encoded by WP_179387323.1.
- 3 Hydroxyphenylhexanoyl CoA + H2O → 3 Hydroxy 6 phenylhexanoic acid + Coenzyme A + H+ in the cytosol. R hydroxy phenyl acyl CoA thioesterase  Phenyl C60, no gene assigned.
- 3 Hydroxy 7 phenylheptanoic acid + ATP + Coenzyme A → 3 Hydroxyphenylheptanoyl CoA + AMP + Diphosphate in the cytosol. R 3 Hydroxyacid Acyl CoA Synthetase  Phenyl C70, encoded by WP_179387323.1.
- 3 Hydroxyphenylheptanoyl CoA + H2O → 3 Hydroxy 7 phenylheptanoic acid + Coenzyme A + H+ in the cytosol. R hydroxy phenyl acyl CoA thioesterase  Phenyl C70, no gene assigned.
- 3 Hydroxy 8 phenyloctanoic acid + ATP + Coenzyme A → 3 Hydroxyphenyloctanoyl CoA + AMP + Diphosphate in the cytosol. R 3 Hydroxyacid Acyl CoA Synthetase  Phenyl C80, encoded by WP_179387323.1.
- 3 Hydroxyphenyloctanoyl CoA + H2O → 3 Hydroxy 8 phenyloctanoic acid + Coenzyme A + H+ in the cytosol. R hydroxy phenyl acyl CoA thioesterase  Phenyl C80, no gene assigned.
- 3 Hydroxy 9 phenylnonanoic acid + ATP + Coenzyme A → 3 Hydroxyphenylnonanoyl CoA + AMP + Diphosphate in the cytosol. R 3 Hydroxyacid Acyl CoA Synthetase  Phenyl C90, encoded by WP_179387323.1.
- 3 Hydroxyphenylnonanoyl CoA + H2O → 3 Hydroxy 9 phenylnonanoic acid + Coenzyme A + H+ in the cytosol. R hydroxy phenyl acyl CoA thioesterase  Phenyl C90, no gene assigned.
- 3 Hydroxy 4 acetylthiobutanoic acid + ATP + Coenzyme A → 3 Hydroxy 4 acetylthiobutanyl CoA + AMP + Diphosphate in the cytosol. R 3 Hydroxyacid Acyl CoA Synthetase  Acetylthio C40, encoded by WP_179387323.1.
- 3 Hydroxy 4 acetylthiobutanyl CoA + H2O → 3 Hydroxy 4 acetylthiobutanoic acid + Coenzyme A + H+ in the cytosol. R hydroxy acetylthio acyl CoA thioesterase  Acetylthio C40, no gene assigned.
- 3 Hydroxy 6acetylthiohexanoic acid + ATP + Coenzyme A → 3 Hydroxy 6 acetylthiohexanoyl CoA + AMP + Diphosphate in the cytosol. R 3 Hydroxyacid Acyl CoA Synthetase  Acetylthio C60, encoded by WP_179387323.1.
- 3 Hydroxy 6 acetylthiohexanoyl CoA + H2O → 3 Hydroxy 6acetylthiohexanoic acid + Coenzyme A + H+ in the cytosol. R hydroxy acetylthio acyl CoA thioesterase  Acetylthio C60, no gene assigned.
- Ethanol + Pyrroloquinoline-quinone → Acetaldehyde + Reduced pyrroloquinoline-quinone in the periplasm. Alcohol dehydrogenase  forward rxn  ethanol   acetaldehyde, no gene assigned.
- 2 Ferrypyoverdine P putida KT2440 specific + Reduced pyrroloquinoline-quinone ⇌ 2 Fe2+ + 2 H+ + Pyrroloquinoline-quinone + 2 Pyoverdine P putida specific in the periplasm. Ferrypyoverdine  dissociation reduction  Pputida specific, no gene assigned.
- Maltose + Maltotriose → D-Glucose + Maltotetraose in the cytosol. Amylomaltase (maltotriose) (EC 2.4.1.25), encoded by WP_179386839.1.
- Maltose + Maltotetraose → D-Glucose + Maltopentaose in the cytosol. Amylomaltase (maltotetraose) (EC 2.4.1.25), encoded by WP_179386839.1.
- Maltose + Maltopentaose → D-Glucose + Maltohexaose in the cytosol. Amylomaltase (maltopentaose) (EC 2.4.1.25), encoded by WP_179386839.1.
- Maltose + Maltohexaose → D-Glucose + Maltoheptaose in the cytosol. Amylomaltase (maltohexaose) (EC 2.4.1.25), encoded by WP_179386839.1.
- H2O + Maltoheptaose → D-Glucose + Maltohexaose in the cytosol. Maltodextrin glucosidase (maltoheptaose) (EC 3.2.1.20), no gene assigned.
- Maltohexaose → Maltotetraosyltrehalose in the cytosol. Maltooligosyltrehalose synthase (maltohexaose), no gene assigned.
- H2O + Maltotetraosyltrehalose → Maltotetraose + Trehalose in the cytosol. Maltooligosyltrehalose trehalohydrolase (maltotetraosyltrehalose), no gene assigned.
- H2O + Maltotetraose → D-Glucose + Maltotriose in the cytosol. Maltodextrin glucosidase (maltotetraose), no gene assigned.
- Cdp diacylglycerol (C16:0, C19:0) + H2O → CMP + H+ + 1,2-sn-glycerol 3-phosphate in the cytosol. CDP-Diacylglycerol pyrophostatase (C16:0, C19:0), no gene assigned.
- CTP + 1,2-sn-glycerol 3-phosphate → Cdp diacylglycerol (C16:0, C19:0) + Diphosphate in the cytosol. CDP-diacylglycerol synthetase (C16:0, C19:0), encoded by WP_179386650.1.
- Cdp diacylglycerol (C19:0, C19:0) + H2O → CMP + 1,2-sn-glycerol 3-phosphate + 2 H+ in the cytosol. CDAPPA190, no gene assigned.
- CTP + 1,2-sn-glycerol 3-phosphate + H+ → Cdp diacylglycerol (C19:0, C19:0) + Diphosphate in the cytosol. DASYN190190, encoded by WP_179386650.1.
- H2O + Tetradecenoyl-CoA (n-C14:1CoA) → Coenzyme A + H+ + Tetradecenoate (n-C14:1) in the cytosol. Fatty-acid-CoA thioesterase (tetradecenoate), no gene assigned.
- ATP + Coenzyme A + Tetradecenoate (n-C14:1) → AMP + Diphosphate + Tetradecenoyl-CoA (n-C14:1CoA) in the cytosol. Fatty acid  CoA ligase  tetradecenoate (EC 6.2.1.3), encoded by WP_179387323.1.
- H2O + Pentanoyl-CoA → Coenzyme A + H+ + Pentanoate in the cytosol. Fatty acid CoA thioesterase  pentanoate, no gene assigned.
- ATP + Coenzyme A + Pentanoate → AMP + Diphosphate + Pentanoyl-CoA in the cytosol. Fatty acid  CoA ligase  pentanoate, encoded by WP_179387323.1.
- H2O + Hexanoyl-CoA (n-C6:0CoA) → Coenzyme A + H+ + Hexanoate (n-C6:0) in the cytosol. Fatty-acid-CoA thioesterase (hexanoate), no gene assigned.
- ATP + Coenzyme A + Hexanoate (n-C6:0) → AMP + Hexanoyl-CoA (n-C6:0CoA) + Diphosphate in the cytosol. Fatty acid  CoA ligase  hexanoate, encoded by WP_179387323.1.
- H2O + Heptanoyl-COA → Coenzyme A + H+ + Heptanoate in the cytosol. Fatty acid CoA thioesterase  heptanoate, no gene assigned.
- ATP + Coenzyme A + Heptanoate → AMP + Heptanoyl-COA + Diphosphate in the cytosol. Acyl-CoA synthetase (7:0), encoded by WP_179387323.1.
- H2O + Octanoyl-CoA (n-C8:0CoA) → Coenzyme A + H+ + Octanoate (n-C8:0) in the cytosol. Fatty-acid-CoA thioesterase (octanoate), no gene assigned.
- ATP + Coenzyme A + Octanoate (n-C8:0) → AMP + Octanoyl-CoA (n-C8:0CoA) + Diphosphate in the cytosol. Fatty-acid--CoA ligase (octanoate) (EC 6.2.1.3), encoded by WP_179387323.1.
- H2O + Nonanoyl CoA → Coenzyme A + H+ + Nonanoate in the cytosol. Fatty acid CoA thioesterase  nonanoate, no gene assigned.
- ATP + Coenzyme A + Nonanoate → AMP + Nonanoyl CoA + Diphosphate in the cytosol. Fatty acid  CoA ligase  nonanoic acid, encoded by WP_179387323.1.
- ATP + Coenzyme A + Vaccenic acid + 3 H+ → AMP + Diphosphate + Vaccenyl coenzyme A in the cytosol. Fatty-acid--CoA ligase, encoded by WP_179387323.1.
- H2O + Vaccenyl coenzyme A → Coenzyme A + 4 H+ + Vaccenic acid in the cytosol. Palmitoyl Coenzyme A Hydrolase, no gene assigned.